2-dehydro-3-deoxy-D-gluconate degradation in Escherichia coli (strain ATCC 9637 / CCM 2024 / DSM 1116 / LMG 11080 / NBRC 13500 / NCIMB 8666 / NRRL B-766 / W)

Class: Carbohydrate acid metabolism

Sub-pathway: D-glyceraldehyde 3-phosphate and pyruvate from 2-dehydro-3-deoxy-D-gluconate
Step 1 of 2: 2-dehydro-3-deoxygluconokinase, gene kdgK (ECW_m3789), UniProt E0J5J4, EC 2.7.1.45
  2-dehydro-3-deoxy-D-gluconate + ATP = 2-dehydro-3-deoxy-6-phospho-D-gluconate + ADP + H(+) [RHEA:14797] PMID:13813474
